MNXR200735: reaction in the MetaNetX namespace

Reaction: beta-MurNAc-(1->4)-beta-D-GlcpNAc (MNXM1369792) [side 1] + an [HPr protein]-Npi-phospho-L-histidine (MNXM162243) [side 2] = N-acetylmuramic acid 6-phosphate-N-acetylglucosamine (MNXM1560164) [side 2] + an [HPr]-L-histidine (MNXM162244) [side 2] + H(+) (MNXM1) [side 2]
Mass and charge balanced. Transport between compartments.
Compounds:
- beta-MurNAc-(1->4)-beta-D-GlcpNAc (MNXM1369792; chebi:87004), C19H32N2O13, charge 0, SMILES CC(=O)N[C@@H]1[C@@H](O)[C@H](O[C@@H]2O[C@H](CO)[C@@H](O)[C@H](O[C@H](C)C(=O)O)[C@H]2NC(C)=O)[C@@H](CO)O[C@H]1O
- an [HPr protein]-Npi-phospho-L-histidine (MNXM162243; metacycM:Hpr-pi-phospho-L-histidines), C6H6N3O4P*2, charge -2, SMILES [*]N[C@@H](CC1=CN=CN1P(=O)([O-])[O-])C([*])=O
- N-acetylmuramic acid 6-phosphate-N-acetylglucosamine (MNXM1560164; metacycM:CPD1I0R-7), C19H30N2O16P, charge -3, SMILES CC(=O)N[C@@H]1[C@@H](O)[C@H](O[C@@H]2O[C@H](COP(=O)([O-])[O-])[C@@H](O)[C@H](O[C@H](C)C(=O)[O-])[C@H]2NC(C)=O)[C@@H](CO)O[C@H]1O
- an [HPr]-L-histidine (MNXM162244; metacycM:Hpr-Histidine), C6H7N3O*2, charge 0, SMILES [*]N[C@@H](CC1=CNC=N1)C([*])=O
- H(+) (MNXM1; mnx:PROTON), H, charge 1, SMILES [H+]

The same reaction in each source database:
- MetaCyc TRANS-RXN1I0R-35: N-acetylmuramic acid-beta-1,4-N-acetylglucosamine [outside] + an [HPr protein]-Npi-phospho-L-histidine [inside] => N-acetylmuramic acid 6-phosphate-N-acetylglucosamine [inside] + an [HPr]-L-histidine [inside]
